Osmoregulated periplasmic glucan (OPG) biosynthesis in Escherichia coli O8 (strain IAI1)

Class: Glycan metabolism

Member: Phosphoglycerol transferase I, gene mdoB (ECIAI1_4581), UniProt B7LXS2, EC 2.7.8.20
  a phosphatidylglycerol + a membrane-derived-oligosaccharide D-glucose = a 1,2-diacyl-sn-glycerol + a membrane-derived-oligosaccharide 6-(glycerophospho)-D-glucose.
  Location: Cell inner membrane; Multi-pass membrane protein
  Evidence for the pathway: by sequence model
Member: Glucans biosynthesis protein C, gene mdoC (ECIAI1_1081), UniProt B7M921, EC 2.1.-.-
  Location: Cell membrane; Multi-pass membrane protein
  Function: Necessary for the succinyl substitution of periplasmic glucans. Could catalyze the transfer of succinyl residues from the cytoplasmic side of the membrane to the nascent glucan backbones on the periplasmic side of the membrane.
  Evidence for the pathway: by sequence model
Member: Glucans biosynthesis protein G, gene mdoG (ECIAI1_1084), UniProt B7M924
  Location: Periplasm
  Function: Involved in the biosynthesis of osmoregulated periplasmic glucans (OPGs).
  Evidence for the pathway: by sequence model
